T cells CD4 memory activated
Homo sapiens, LM22 leukocyte signature matrix

Signature genes expressed highest in this cell type (13):
- IL9 (interleukin 9)
- IL3 (interleukin 3)
- SKA1 (spindle and kinetochore associated complex subunit 1)
- IFNG (interferon gamma)
- IL26 (interleukin 26)
- IL2RA (interleukin 2 receptor subunit alpha)
- IL17A (interleukin 17A)
- IL4 (interleukin 4)
- CD28 (CD28 molecule)
- ORC1 (origin recognition complex subunit 1)
- CDC25A (cell division cycle 25A)
- CXCR6 (C-X-C motif chemokine receptor 6)
- RRP9 (ribosomal RNA processing 9, U3 small nucleolar RNA binding protein)
